SBML model, repository NIB-SI/skm-pss-adapters: output-no-genes (part 4 of 8)

156. rx00310 (non-covalent binding): LSD1[AT4G20380] + CAT[AT1G20620,AT1G20630,AT4G35090,SOTUB12G027890.1.1] [peroxisome] (s_CAT_per_pa) => CAT|LSD1
157. rx00652 (biochemical reaction): cZ-ribotide => cZ-riboside
   KEGG r08079, KEGG ath00908, KEGG map00908
   note:In the two-step pathway, cytokinin ribotides are successively converted to the their ribosides and free bases, by as yet unidentified enzymes.
158. rx00524: EDS1[AT3G48090] [cytoplasm] (s_EDS1_cyt_pa) => EDS1[AT3G48090] [cytoplasm] (s_EDS1_cyt_p)
   modifier: EIJP1[AT2G24860] [cytoplasm]
   note:Upon pathogen infection, EIJ1 relocalized from the chloroplast to the cytoplasm, where it interacted with EDS1, thereby restricting pathogen-triggered trafficking of EDS1 to the nucleus and compromising resistance at an early infection stage. [...] The interaction between EIJ1 and EDS1 represses the nuclear trafficking of EDS1.
159. rx00544: NPR1|TGA2,5,6 [nucleus] (s_NPR1TGA256_nuc_c) => NPR1|TGA2,5,6 [nucleus] (s_NPR1TGA256_nuc_ca)
   modifier: EDS1|PAD4|SAG
   note:EDS1, PAD4, and SAG101 promote salicylic acid (SA) accumulation | EDS1, PAD4, and SAG101 are present in a single complex in planta
160. rx00312: ACX[AT1G06290,AT2G35690,AT4G16760,AT5G65110,SOTUB10G008540.1.1] [peroxisome] (s_ACX_per_p) => ACX[AT1G06290,AT2G35690,AT4G16760,AT5G65110,SOTUB10G008540.1.1] [peroxisome] (s_ACX_per_pa)
   modifier: CAT[AT1G20620,AT1G20630,AT4G35090,SOTUB12G027890.1.1] [peroxisome] (s_CAT_per_pa)
161. rx00695: Phenolics production => Phenolics production
   modifier: p-Coumaric acid
   note:This group [Plant Phenolics] includes metabolites derived from the condensation of acetate units (e.g. terpenoids), those produced by the modification of aromatic amino acids (e.g. phenyl-propanoids; cinnamic acids, lignin precursors, hydroxybenzoic acids, catechols and coumarins),fiavanoids, isofiavanoids and tannins (dihydroxy-phenols and flavanols polymerized by the action of peroxidases and polyphenoloxidases).
162. rx00332 (biochemical reaction): cZ-riboside => cZ
   KEGG r08080, KEGG ath00908, KEGG map00908
163. rx00525: EIN2[AT5G03280] [endoplasmic reticulum] (s_EIN2_er_pa) => EIN2[AT5G03280] [endoplasmic reticulum] (s_EIN2_er_p)
   modifier: TOR[AT1G50030]
   note:These results indicate that EIN2 is a direct substrate of TOR kinase. TOR-mediated phosphorylation of EIN2 prevents its nuclear localization.
164. rx00745: (nothing) => miR398b[AT5G14545] [cytoplasm] (s_miR398b_cyt_p)
   modifier: HSFA1b[AT5G16820] [cytoplasm] (s_HSFA1b_cyt_pa)
   note:Two HSFs are responsible for the heat induction of miR398 [...] ChIP-qPCR analysis revealed that HSFA1b and HSFA7b bind to the miR398b promoter under heat stress
165. rx00319 (non-covalent binding): MAX2[AT2G42620] + D14[AT3G03990] [cytoplasm] (s_D14_cyt_pa) + SCF => D14|MAX2|SCF
166. rx00369 (biochemical reaction): iP-riboside => iP-ribotide
   modifier: ADK[AT3G09820,AT5G03300]
   note:ADK is in fact phosphorylating CK ribosides. [...] All of the CK ribosides analyzed (iPR, ZR, cZR, and dihydrozeatin riboside [DZR]) showed significant accumulation in both sADK and amiADK plants.
167. rx00334 (degradation): cZ => Ade
   modifier: CKX[AT1G75450,AT2G19500,AT2G41510,AT3G63440,AT4G29740,AT5G21482,AT5G56970]
   note:Cytokinin oxidases/dehydrogenases (CKX) catalyze the irreversible degradation of the cytokinins isopentenyladenine, zeatin, and their ribosides in a single enzymatic step by oxidative side chain cleavage.
168. rx00526: (nothing) => ICS[AT1G18870,AT1G74710]
   modifier: NPR1|TGA2,5,6 [nucleus] (s_NPR1TGA256_nuc_ca)
   note:Upon infection, EDS1–PAD4 complexes activate defense pathways represented by the enzymes ICS1, FMO1 and ALD1, mediating (primarily) SA-dependent, SA-independent and systemic defense responses (SAR), respectively.
169. rx00746: (nothing) => SOD[AT1G08830,AT1G12520,AT2G28190,AT3G56350,AT5G18100] [cytoplasm]
   modifier: miR398b[AT5G14545] [cytoplasm] (s_miR398b_cyt_mi)
   note:[...] miR398 is controlling the level of both CSD1 and CSD2 post-transcriptionally by two means: directly by directing the slicing of their mRNAs, and indirectly by triggering cleavage of the mRNA encoding the copper chaperone necessary for their activation
170. rx00372 (biochemical reaction): iP + UDP-Glc => iP-glucosides
   modifier: UGT[AT1G22400,AT2G36750,AT2G36800,AT5G05860,AT5G05870]
   KEGG ath00908
   note:UGT76C1 and UGT76C2 recognized all cytokinins and glucosylated the hormones at the N7 and N9 positions. UGT85A1, UGT73C5, and UGT73C1 recognized trans-zeatin and dihydrozeatin, which have an available hydroxyl group for glucosylation and formed the O-glucosides.
171. rx00527 (transport): AHP[AT1G03430,AT1G80100,AT3G16360,AT3G21510,AT3G29350,AT5G39340] [cytoplasm] (s_AHP_cyt_pa) => AHP[AT1G03430,AT1G80100,AT3G16360,AT3G21510,AT3G29350,AT5G39340] [nucleus]
   note:Our results indicate that overall AHP subcellular localization is consistently nucleo-cytoplasmic and is not regulated by cytokinin. Interestingly, our data suggest the localization of the AHP proteins appears to be regulated by an unknown active transport mechanism.
172. rx00155: (nothing) => PDF1.2[AT2G26020,AT5G44420,AT5G44430]
   modifier: ORA59[AT1G06160] [nucleus] (s_ORA59_nuc_pa)
173. rx00747: HSFA1b[AT5G16820] [cytoplasm] (s_HSFA1b_cyt_p) => HSFA1b[AT5G16820] [cytoplasm] (s_HSFA1b_cyt_pa)
   modifier: Heat
   note:[...] HSF1 and HSF3 are the major heat-activated DNA-binding factors that recognize the conserved HSE sequences
174. rx00158: (nothing) => ERF1[AT3G23240,AT4G17500,SOTUB12G018730.1.1] [cytoplasm] (s_ERF1_cyt_pa)
   modifier: EIN3(like)[AT2G27050,AT3G20770] [nucleus] (s_EIN3like_nuc_pa)
175. rx00419 (biochemical reaction): SA [cytoplasm] => SA-Asp
   modifier: GH3[AT2G47750,AT4G27260]
   note:GH3.5 catalyzes SA-Asp formation in vitro
176. rx00160: (nothing) => WRKY33[AT2G38470] [nucleus] (s_WRKY33_nuc_p)
   modifier: WRKY33[AT2G38470] [nucleus] (s_WRKY33_nuc_pa)
177. rx00323 (biochemical reaction): DMAPP + tRNA-adenine => prenyl-tRNA
   modifier: IPT2,9[AT2G27760,AT5G20040]
   KEGG map00908
178. rx00420 (non-covalent binding): LST8[AT2G22040,AT3G18140] + RAPTOR2[AT3G08850,AT5G01770] [cytoplasm] (s_RAPTOR2_cyt_p) + TOR[AT1G50030] => TORC1
   note:knowledge from previous experiments (that is how the raptor was named)
179. rx00161: (nothing) => PAD4[AT3G52430] [nucleus]
   modifier: WRKY33[AT2G38470] [nucleus] (s_WRKY33_nuc_pa)
180. rx00528: (nothing) => flg22
   modifier: trichous-bacteria
   note:flg22 derived from the bacterial flagellin
181. rx00376 (biochemical reaction): iP-ribotide => tZ-ribotide
   modifier: CYP735A1,A2[AT1G67110,AT5G38450]
   note:In this study, we demonstrated that the Arabidopsis CYP735A1 and CYP735A2 encode CK hydroxylases that catalyze tZ biosynthesis via the iPRMP-dependent pathway.
182. rx00163: (nothing) => DELLA[AT1G14920,AT1G66350,AT2G01570,AT3G03450,AT5G17490] [nucleus] (s_DELLA_nuc_pa)
   modifier: MYC2[AT1G32640] [nucleus] (s_MYC2_nuc_pa)
183. rx00042 (biochemical reaction): JA-Ile => 12-OH-JA-Ile
   modifier: CYP94[AT2G27690,AT3G48520]
184. rx00421: RAPTOR2[AT3G08850,AT5G01770] [cytoplasm] (s_RAPTOR2_cyt_pa) => RAPTOR2[AT3G08850,AT5G01770] [cytoplasm] (s_RAPTOR2_cyt_p)
   modifier: SNRK2[AT1G10940,AT1G78290,AT4G33950,SOTUB02G032470.1.1] [cytoplasm] (s_SNRK2_cyt_pa)
   note:Stress- and ABA-activated SnRK2s phosphorylate Raptor and inhibit TOR activity
185. rx00265 (biochemical reaction): ent-Copalyl-PP => ent-Kaurene
   modifier: KS[AT1G79460]
   KEGG map00904
186. rx00566 (biochemical reaction): Phytoene => all-trans-Phytofluene
   modifier: PDS[AT4G14210]
   KEGG r04786, KEGG ath00906
   note:Carotenoid biosynthesis
187. rx00671 (non-covalent binding): RPS12C[AT2G32060] + VPg [cytoplasm] (s_VPg_cyt_p) => RPS12C|VPg
   note:To gain insights about the interaction between potyviral NIa and the host cell during infection, we constructed Tobacco etch virus (TEV, genus Potyvirus) infectious clones in which the VPg or the NIaPro domains of NIa were tagged with the affinity polypeptide Twin-Strep-tag and identified the host proteins targeted by the viral proteins by affinity purification followed by mass spectrometry analysis (AP-MS).
188. rx00056 (biochemical reaction): MeSA => SA [cytoplasm]
   modifier: MES[AT2G23560,AT2G23580,AT2G23600,AT2G23620,AT4G37150,PGSC0003DMG400000756,SOTUB02G012040.1.1]
189. rx00422 (degradation): NPR1[AT1G64280] [nucleus] (s_NPR1_nuc_pa) => (nothing)
   modifiers: SA [cytoplasm], NPR3[AT5G45110]
   note:SA-binding releases the transactivation domain [...] NPR3 and NPR4 interact with NPR1 and are required for NPR1 degradation [..]
190. rx00186: (nothing) => EIN3(like)[AT2G27050,AT3G20770] [nucleus] (s_EIN3like_nuc_p)
   modifier: CAMTA3[AT2G22300,SOTUB04G020530.1.1] [nucleus]
191. rx00266 (biochemical reaction): ent-Kaurene => ent-Kaurenoic acid
   modifier: KO[AT5G25900]
   KEGG map00904
192. rx00620 (non-covalent binding): OBE2[AT5G48160] + VPg [cytoplasm] (s_VPg_cyt_p) => OBE2|VPg
   note:The results (Table 1) showed that VPg proteins of PSbMV, LMV, and TuMV, but not TEV, interacted with products of At5g48160 and At3g07780 (named PVIP1 and PVIP2) and of PVIPp and PVIPnb.
193. rx00187: (nothing) => ICS[AT1G18870,AT1G74710]
   modifier: WRKY8[AT5G46350] [nucleus] (s_WRKY8_nuc_pa)
194. rx00423 (degradation): NPR1[AT1G64280] [nucleus] (s_NPR1_nuc_pa) => (nothing)
   modifiers: SA [cytoplasm], NPR4[AT4G19660]
   note:SA-binding releases the transactivation domain [...] NPR3 and NPR4 interact with NPR1 and are required for NPR1 degradation [..]
195. rx00267 (biochemical reaction): ent-Kaurenoic acid => GA12
   modifier: KAO1,2[AT1G05160,AT2G32440]
   KEGG map00904
196. rx00069 (biochemical reaction): Chor => IsoChor [chloroplast]
   modifier: ICS[AT1G18870,AT1G74710]
197. rx00188: (nothing) => ICS[AT1G18870,AT1G74710]
   modifier: WRKY28[AT4G18170] [nucleus] (s_WRKY28_nuc_pa)
198. rx00424: MKK1[AT4G26070] [cytoplasm] (s_MKK1_cyt_p) => MKK1[AT4G26070] [cytoplasm] (s_MKK1_cyt_pa)
   modifier: MKD1[AT5G11850]
   note:Furthermore, Ser46 on MKK1 and Thr83, Thr215, and Ser256 on MKK5 were phosphorylated by MKD1
199. rx00268 (biochemical reaction): GA12 => GA9
   modifier: GA20ox[AT1G44090,AT1G60980,AT4G25420,AT5G07200,AT5G51810,SOTUB01G031210.1.1,SOTUB03G007160.1.1,SOTUB09G017710.1.1,SOTUB10G011620.1.1,SOTUB11G029030.1.1] [cytoplasm] (s_GA20ox_cyt_pa)
   KEGG map00904
200. rx00073 (biochemical reaction): Chor => Prep [chloroplast]
   modifier: CM[AT1G69370,AT3G29200,AT5G10870]
201. rx00189: (nothing) => ICS[AT1G18870,AT1G74710]
   modifier: WRKY48[AT5G49520] [nucleus] (s_WRKY48_nuc_pa)
202. rx00425 (biochemical reaction): Trp => IAM
   modifier: iaaM[unknown]
   note:Trp can also be oxidized to indole-3-acetamide (IAM) by the bacterial auxin biosynthesis enzyme iaaM Trp-2-monooxygenase.
203. rx00269 (biochemical reaction): GA12 => GA20
   modifier: GA20ox[AT1G44090,AT1G60980,AT4G25420,AT5G07200,AT5G51810,SOTUB01G031210.1.1,SOTUB03G007160.1.1,SOTUB09G017710.1.1,SOTUB10G011620.1.1,SOTUB11G029030.1.1] [cytoplasm] (s_GA20ox_cyt_pa)
   KEGG map00904
204. rx00076 (biochemical reaction): Phe [chloroplast] => CA [chloroplast]
   modifier: PAL[AT2G37040,AT3G10340,AT3G53260,AT5G04230]
205. rx00427: RBOH[AT1G09090,AT1G19230,AT1G64060,AT3G45810,AT4G11230,AT4G25090,AT5G07390,AT5G47910,AT5G51060,AT5G60010,SOTUB06G025550.1.1,SOTUB06G025580.1.1,SOTUB08G028720.1.1] [apoplast] (s_RBOH_ap_p) => RBOH[AT1G09090,AT1G19230,AT1G64060,AT3G45810,AT4G11230,AT4G25090,AT5G07390,AT5G47910,AT5G51060,AT5G60010,SOTUB06G025550.1.1,SOTUB06G025580.1.1,SOTUB08G028720.1.1] [apoplast] (s_RBOH_ap_pa)
   modifier: BIK1[AT2G39660] [cytoplasm] (s_BIK1_cyt_pa)
   note:Summary of In Vivo Phosphorylation at BIK1-Mediated Phosphorylation Sites of FLAG-RBOHD by LC-MS/MS Analysis
206. rx00190: (nothing) => ICS[AT1G18870,AT1G74710]
   modifier: CBP60G[AT5G26920] [nucleus] (s_CBP60G_nuc_pa)
207. rx00270 (biochemical reaction): GA9 => GA
   modifier: GA3ox[AT1G15550,AT1G80330,AT1G80340,AT4G21690,SOTUB06G023360.1.1]
   KEGG map00904
208. rx00077 (biochemical reaction): CA [chloroplast] => BA [chloroplast]
   modifier: AAO[AT1G04580,AT2G27150,AT5G20960] [chloroplast]
209. rx00533 (biochemical reaction): CA [peroxisome] => CA-CoA
   modifier: 4CL[AT1G51680,AT1G62940,AT1G65060,AT3G21230,AT3G21240,AT4G05160,AT4G19010,AT5G63380]
   KEGG r02255, KEGG k01904
210. rx00428: (nothing) => ICS[AT1G18870,AT1G74710]
   modifier: SARD1[AT1G73805] [nucleus]
   note:Here we report that both SAR Deficient 1 (SARD1) and CBP60g are key regulators for ICS1 induction and SA synthesis. Both proteins are recruited to the promoter of ICS1 in response to pathogen infections, suggesting that they control SA synthesis by regulating ICS1 at the transcriptional level.
211. rx00271 (biochemical reaction): GA20 => GA
   modifier: GA3ox[AT1G15550,AT1G80330,AT1G80340,AT4G21690,SOTUB06G023360.1.1]
   KEGG map00904
212. rx00078 (biochemical reaction): BA [chloroplast] => SA [chloroplast]
   modifier: BA2H[unknown]
213. rx00429 (biochemical reaction): S-alkyl-thiohydroximate => Thiohydroximate
   modifier: SUR1[AT2G20610]
   note:SUPERROOT1 (SUR1) is a C-S lyase that converts S-alkyl-thiohydroximate to thiohydroximate.
214. rx00193: (nothing) => ACO[AT1G05010,AT1G12010,AT1G62380,AT1G77330,AT2G19590,SOTUB07G018820.1.1] [endoplasmic reticulum]
   modifier: ERF/ORA59[AT1G06160,AT4G17490,AT5G47230,AT5G51190]
215. rx00534 (biochemical reaction): 3H3PP-CoA => 3O3PP-CoA
216. rx00273 (biochemical reaction): GA => GA8
   modifier: C19-GA2ox[AT1G02400,AT1G30040,AT1G47990,AT1G78440,AT2G34555]
   KEGG map00904
217. rx00459 (non-covalent binding): MYC2[AT1G32640] [nucleus] (s_MYC2_nuc_pa) + PYL[AT1G01360,AT2G40330] [cytoplasm] (s_PYL_cyt_p) => MYC|PYL
   note:PYL6 and MYC2 interact in yeast two hybrid assays and the interaction is enhanced in the presence of ABA. PYL6 and MYC2 interact in planta based on bimolecular fluorescence complementation and co-immunoprecipitation of the proteins
218. rx00196: (nothing) => COI1[AT2G39940] [nucleus]
   modifier: CML|Ca2+ [nucleus]
219. rx00083 (biochemical reaction): SA [cytoplasm] => MeSA
   modifier: SAMC[AT1G34065,AT4G39460]
220. rx00206: (nothing) => ERF1[AT3G23240,AT4G17500,SOTUB12G018730.1.1] [cytoplasm] (s_ERF1_cyt_pa)
   modifier: JAM[AT1G01260,AT2G46510,AT4G16430] [nucleus]
221. rx00547: ATG1A[AT3G61960] [cytoplasm] (s_ATG1A_cyt_pa) => ATG1A[AT3G61960] [cytoplasm] (s_ATG1A_cyt_p)
   modifier: TORC1
   note:mTORC1 inhibits Ulk1 activation by phosphorylating Ulk1 Ser 757
222. rx00063: (nothing) => Anthocyanin-accumulation
   modifier: WD/bHLH/MYB [nucleus] (s_WDbHLHMYB_nuc_ca)
223. rx00086 (biochemical reaction): SA [cytoplasm] => SAG
   modifier: SAGT[AT2G43820,AT2G43840]
224. rx00274 (biochemical reaction): GA => GA34
   modifier: C19-GA2ox[AT1G02400,AT1G30040,AT1G47990,AT1G78440,AT2G34555]
   KEGG map00904
225. rx00064: (nothing) => Trichome-initiation
   modifier: WD/bHLH/MYB [nucleus] (s_WDbHLHMYB_nuc_ca)
226. rx00131 (biochemical reaction): (nothing) => ROS [mitochondrion]
   modifier: SOD[AT1G08830,AT1G12520,AT2G28190,AT3G56350,AT5G18100] [mitochondrion]
227. rx00301 (biochemical reaction): GA => GA-methylester
   modifier: GAMT1,2[AT4G26420,AT5G56300]
228. rx00098: (nothing) => WRKY70[AT3G56400] [cytoplasm] (s_WRKY70_cyt_pa)
   modifier: NPR1|TGA2,5,6 [nucleus] (s_NPR1TGA256_nuc_ca)
229. rx00132 (biochemical reaction): O2 => ROS [extracellular]
   modifier: RBOH[AT1G09090,AT1G19230,AT1G64060,AT3G45810,AT4G11230,AT4G25090,AT5G07390,AT5G47910,AT5G51060,AT5G60010,SOTUB06G025550.1.1,SOTUB06G025580.1.1,SOTUB08G028720.1.1] [apoplast] (s_RBOH_ap_pa)
230. rx00314 (biochemical reaction): β-Carotene => 9-cis-β-carotene
   modifier: D27[AT1G03055,OS11G0587000]
231. rx00101: (nothing) => PR1[AT2G14580,AT2G14610,SOTUB09G006090.1.1,SOTUB09G006100.1.1,SOTUB09G006110.1.1] [cytoplasm] (s_PR1_cyt_pa)
   modifier: NPR1|TGA2,5,6 [nucleus] (s_NPR1TGA256_nuc_ca)
232. rx00134 (biochemical reaction): e- => ROS [chloroplast]
   modifier: CO2-deficiency [chloroplast] (s_CO2deficiency_chl_pra)
233. rx00317 (biochemical reaction): CL => CLA
   modifier: MAX1[AT2G26170]
234. rx00102: (nothing) => PR2[AT3G57260]
   modifier: NPR1|TGA2,5,6 [nucleus] (s_NPR1TGA256_nuc_ca)
235. rx00099 (non-covalent binding): TGA2,5,6[AT3G12250,AT5G06950,AT5G06960] + NPR1[AT1G64280] [nucleus] (s_NPR1_nuc_pa) => NPR1|TGA2,5,6 [nucleus] (s_NPR1TGA256_nuc_c)
236. rx00264 (biochemical reaction): Geranylgeranyl-PP => ent-Copalyl-PP
   modifier: CPS[AT4G02780,SOTUB06G034690.1.1]
   KEGG map00904
237. rx00321 (biochemical reaction): HMBDP => DMAPP
   modifier: ISPH[AT4G34350] [cytoplasm] (s_ISPH_cyt_pa)
238. rx00903: D14[AT3G03990] [cytoplasm] (s_D14_cyt_p) => D14[AT3G03990] [cytoplasm] (s_D14_cyt_pa)
   modifier: MeCLA
   note:These results demonstrate that MeCLA, but not CL or CLA, can directly interact with AtD14 protein and induce the conformational change of the protein structure to transmit a signal as does GR24.
239. rx00462: TIR1[AT3G62980] [nucleus] (s_TIR1_nuc_p) => TIR1[AT3G62980] [nucleus] (s_TIR1_nuc_pa)
   modifier: IAA [cytoplasm]
   KEGG k14485
   note:-
240. rx00014 (biochemical reaction): ALA + ROS [chloroplast] => MDA
   note:(E)nzymatic oxidation of ALA leads to JA synthesis, whereas its nonenzymatic oxidation by ROS generates MDA. [...] The oxidation of TFAs by ROS leads to the generation of many lipid oxidation products including MDA
241. rx00322 (biochemical reaction): DMAPP => iP-ribotide
   modifier: IPT1,3,4,5,6,7,8[AT1G25410,AT1G68460,AT3G19160,AT3G23630,AT3G63110,AT4G24650,AT5G19040] [cytoplasm] (s_IPT1345678_cyt_pa)
   KEGG map00908
242. rx00020 (biochemical reaction): Thr => Ile
   modifier: OMR1[AT3G10050]
243. rx00693 (biochemical reaction): phospholipids [chloroplast] => ALA
   modifier: DAD1[AT2G44810]
   note:We show that the DAD1 gene encodes a particular phospholipase A1 (PLA1) lipolytic enzyme that catalyzes the initial step of JA biosynthesis.
244. rx00026 (biochemical reaction): ALA => 13-HPOT
   modifier: LOX[AT1G17420,AT1G55020,AT1G67560,AT1G72520,AT3G22400,AT3G45140,SOTUB03G034620.1.1] [chloroplast]
245. rx00548: Growth [cytoplasm] (s_Growth_cyt_pr) => Growth [cytoplasm] (s_Growth_cyt_pra)
   modifier: TORC1
   note:Extensive research has demonstrated that TOR acts as a master regulator to sense and transduce nutrient, energy, hormone, growth factor and stress inputs into metabolic and biological processes that fuel cellular, tissue and organismal growth.
246. rx00029 (biochemical reaction): 13-HPOT => 12,13-EOT
   modifier: AOS[AT5G42650]
247. rx00576: (nothing) => HSFA6b[AT3G22830]
   modifier: AREB/ABF[AT1G45249,AT1G49720,AT3G19290,AT4G34000] [cytoplasm] (s_AREBABF_cyt_pa)
   note:HSFA6b, a Positive Regulator, Is Involved in ABA-Mediated Drought, Salt, and Thermotolerance. HSFA6b, a pivotal positive regulator, is required for ABA-mediated HSR. ABA Treatment and AREB1/ABF2 Coexpression Enhanced HSFA6b Promoter Activity.
248. rx00396 (transport): OPDA [chloroplast] => OPDA [cytoplasm]
   modifier: JASSY[AT1G70480]
   note:While OPDA addition led to a sixfold increase in gating frequency on average, no significant change in gating frequency or any other determined channel characteristics was observed after addition of ethanol or JA (Fig. 6G)." (describing translocation of OPDA via JASSY)
249. rx00030 (biochemical reaction): 12,13-EOT => OPDA [chloroplast]
   modifier: AOC[AT1G13280,AT3G25760,AT3G25770,AT3G25780]
250. rx00463 (degradation): AUX/IAA[AT1G04100,AT1G04240,AT1G04250,AT1G04550,AT1G15050,AT1G15580,AT1G51950,AT1G52830,AT1G80390,AT2G01200,AT2G22670,AT2G33310,AT2G46990,AT3G04730,AT3G15540,AT3G16500,AT3G17600,AT3G23030,AT3G23050,AT3G62100,AT4G14550,AT4G14560,AT4G28640,AT4G29080,AT4G32280,AT5G25890,AT5G43700,AT5G57420,AT5G65670] => (nothing)
   modifier: TIR1[AT3G62980] [nucleus] (s_TIR1_nuc_pa)
   KEGG k14484
   note:-
251. rx00348 (biochemical reaction): DZ + UDP-Glc => DZ-glucosides
   modifier: UGT[AT1G22400,AT2G36750,AT2G36800,AT5G05860,AT5G05870]
   KEGG ath00908
   note:UGT76C1 and UGT76C2 recognized all cytokinins and glucosylated the hormones at the N7 and N9 positions. UGT85A1, UGT73C5, and UGT73C1 recognized trans-zeatin and dihydrozeatin, which have an available hydroxyl group for glucosylation and formed the O-glucosides.
252. rx00033 (biochemical reaction): OPDA [peroxisome] => OPC8
   modifier: OPR[AT1G76680,AT1G76690,AT2G06050]
253. rx00465: (nothing) => GH3.7[AT1G23160]
   modifier: ARF[AT1G19850,AT2G33860,AT5G60450,AT5G62000] [nucleus] (s_ARF_nuc_pa)
   KEGG k14486
   note:-
254. rx00107 (non-covalent binding): potyvirus [cytoplasm] (s_potyvirus_cyt_pa) + TNL[unknown] => R-gene|potyvirus
255. rx00643 (biochemical reaction): iP => iP-riboside
   KEGG r08072, KEGG ath00908, KEGG map00908
   note:In the two-step pathway, cytokinin ribotides are successively converted to the their ribosides and free bases, by as yet unidentified enzymes.
256. rx00110 (non-covalent binding): RBX[AT3G42830,AT5G20570] + CUL[AT1G02980,AT1G43140,AT4G02570] + ASK[AT1G06390,AT1G75950,AT5G42190] => SCF
257. rx00034 (biochemical reaction): OPC8 => OPC8-CoA
   modifier: OPCL1[AT1G20510]
258. rx00577: (nothing) => HSP18.1-CI[AT5G59720]
   modifier: HSFA6b[AT3G22830]
   note:Intriguingly,OE5-6showed selective up-regulation of HSP18.1-CI and HSP26.5-MII expression, in addition to APX2 (Supplemental Figs. S8, B and C, and S9). The results confirmed that ABA-mediated HSFA6b expression is required for proper stress-related gene expression under both salt and ABA treatments.
259. rx00644 (biochemical reaction): tZ => tZ-riboside
   KEGG r08073, KEGG ath00908, KEGG map00908
   note:In the two-step pathway, cytokinin ribotides are successively converted to the their ribosides and free bases, by as yet unidentified enzymes.
260. rx00466: (nothing) => SAUR41[AT1G16510]
   modifier: ARF[AT1G19850,AT2G33860,AT5G60450,AT5G62000] [nucleus] (s_ARF_nuc_pa)
   KEGG k14486
   note:-
261. rx00561 (biochemical reaction): γ-Carotene => β-Carotene
   modifier: LCY1[AT3G10230]
   KEGG r03824, KEGG ath00906
   note:Carotenoid biosynthesis
262. rx00057 (non-covalent binding): RANGAP[AT3G63130] + Rx[unknown] => RANGAP|Rx
263. rx00474: PYL[AT1G01360,AT2G40330] [cytoplasm] (s_PYL_cyt_p) => PYL[AT1G01360,AT2G40330] [cytoplasm] (s_PYL_cyt_pa)
   modifier: ABA [cytoplasm]
   KEGG k14496
   note:-
264. rx00035 (biochemical reaction): OPC8-CoA => OPC6-CoA
   modifier: ACX[AT1G06290,AT2G35690,AT4G16760,AT5G65110,SOTUB10G008540.1.1] [peroxisome] (s_ACX_per_pa)
265. rx00180: WRKY8[AT5G46350] [nucleus] (s_WRKY8_nuc_p) => WRKY8[AT5G46350] [nucleus] (s_WRKY8_nuc_pa)
   modifier: CDPK[AT1G35670,AT2G17290,AT3G10660,AT4G09570,AT4G35310,AT5G04870,SOTUB12G031760.1.1] [cytoplasm] (s_CDPK_cyt_pa)
266. rx00036 (biochemical reaction): OPC6-CoA => OPC4-CoA
   modifier: MFP[AT3G06860,AT3G15290,AT4G29010]
267. rx00475: PP2C[AT3G11410,SOLTU.DM.03G012480.1,SOLTU.DM.06G031720.1,SOTUB03G021270.1.1,SOTUB06G032210.1.1] [cytoplasm] (s_PP2C_cyt_pa) => PP2C[AT3G11410,SOLTU.DM.03G012480.1,SOLTU.DM.06G031720.1,SOTUB03G021270.1.1,SOTUB06G032210.1.1] [cytoplasm] (s_PP2C_cyt_p)
   modifier: PYL[AT1G01360,AT2G40330] [cytoplasm] (s_PYL_cyt_pa)
   KEGG k14497
   note:-
268. rx00181: WRKY28[AT4G18170] [nucleus] (s_WRKY28_nuc_p) => WRKY28[AT4G18170] [nucleus] (s_WRKY28_nuc_pa)
   modifier: CDPK[AT1G35670,AT2G17290,AT3G10660,AT4G09570,AT4G35310,AT5G04870,SOTUB12G031760.1.1] [cytoplasm] (s_CDPK_cyt_pa)
269. rx00476: SNRK2[AT1G10940,AT1G78290,AT4G33950,SOTUB02G032470.1.1] [cytoplasm] (s_SNRK2_cyt_pa) => SNRK2[AT1G10940,AT1G78290,AT4G33950,SOTUB02G032470.1.1] [cytoplasm] (s_SNRK2_cyt_p)
   modifier: PP2C[AT3G11410,SOLTU.DM.03G012480.1,SOLTU.DM.06G031720.1,SOTUB03G021270.1.1,SOTUB06G032210.1.1] [cytoplasm] (s_PP2C_cyt_pa)
   KEGG k14498
   note:-
270. rx00182: WRKY48[AT5G49520] [nucleus] (s_WRKY48_nuc_p) => WRKY48[AT5G49520] [nucleus] (s_WRKY48_nuc_pa)
   modifier: CDPK[AT1G35670,AT2G17290,AT3G10660,AT4G09570,AT4G35310,AT5G04870,SOTUB12G031760.1.1] [cytoplasm] (s_CDPK_cyt_pa)
271. rx00183: CBP60G[AT5G26920] [nucleus] (s_CBP60G_nuc_p) => CBP60G[AT5G26920] [nucleus] (s_CBP60G_nuc_pa)
   modifier: CML|Ca2+ [cytoplasm]
272. rx00184: CAMTA3[AT2G22300,SOTUB04G020530.1.1] [cytoplasm] (s_CAMTA3_cyt_p) => CAMTA3[AT2G22300,SOTUB04G020530.1.1] [cytoplasm] (s_CAMTA3_cyt_pa)
   modifier: CML|Ca2+ [cytoplasm]
273. rx00059 (non-covalent binding): RANGAP[AT3G63130] + GPAphid2[unknown] => GPAphid2|RANGAP
274. rx00562 (biochemical reaction): Lycopene => γ-Carotene
   modifier: LCY1[AT3G10230]
   KEGG r05341, KEGG ath00906
   note:Carotenoid biosynthesis
275. rx00563 (biochemical reaction): all-trans-Neurosporene => Lycopene
   modifier: ZDS1[AT3G04870]
   KEGG r04800, KEGG ath00906
   note:Carotenoid biosynthesis
276. rx00235: EIN3(like)[AT2G27050,AT3G20770] [nucleus] (s_EIN3like_nuc_p) => EIN3(like)[AT2G27050,AT3G20770] [nucleus] (s_EIN3like_nuc_pa)
   modifier: MPK3,6[AT2G43790,AT3G45640] [cytoplasm] (s_MPK36_cyt_pa)
277. rx00477: GBF4[AT1G03970] [nucleus] (s_GBF4_nuc_p) => GBF4[AT1G03970] [nucleus] (s_GBF4_nuc_pa)
   modifier: SNRK2[AT1G10940,AT1G78290,AT4G33950,SOTUB02G032470.1.1] [cytoplasm] (s_SNRK2_cyt_pa)
   KEGG k14432
   note:-
278. rx00564 (biochemical reaction): all-trans-zeta-Carotene => all-trans-Neurosporene
   modifier: ZDS1[AT3G04870]
   KEGG r04798, KEGG ath00906
   note:Carotenoid biosynthesis
279. rx00238: BIK1[AT2G39660] [cytoplasm] (s_BIK1_cyt_p) => BIK1[AT2G39660] [cytoplasm] (s_BIK1_cyt_pa)
   modifier: BAK1|FLS2|flg22
280. rx00103: (nothing) => PR5[AT1G75040] [cytoplasm] (s_PR5_cyt_pa)
   modifier: NPR1|TGA2,5,6 [nucleus] (s_NPR1TGA256_nuc_ca)
281. rx00239: RBOH[AT1G09090,AT1G19230,AT1G64060,AT3G45810,AT4G11230,AT4G25090,AT5G07390,AT5G47910,AT5G51060,AT5G60010,SOTUB06G025550.1.1,SOTUB06G025580.1.1,SOTUB08G028720.1.1] [apoplast] (s_RBOH_ap_p) => RBOH[AT1G09090,AT1G19230,AT1G64060,AT3G45810,AT4G11230,AT4G25090,AT5G07390,AT5G47910,AT5G51060,AT5G60010,SOTUB06G025550.1.1,SOTUB06G025580.1.1,SOTUB08G028720.1.1] [apoplast] (s_RBOH_ap_pa)
   modifier: Ca2+ [cytoplasm]
282. rx00111: (nothing) => TAS3[AT3G17185,AT5G49615]
   modifier: MIR390[AT2G38325,AT5G58465] [cytoplasm] (s_MIR390_cyt_nc)
283. rx00243: MYB33,44,65[AT3G11440,AT5G06100,AT5G67300,SOTUB06G030530.1.1] [cytoplasm] (s_MYB334465_cyt_p) => MYB33,44,65[AT3G11440,AT5G06100,AT5G67300,SOTUB06G030530.1.1] [cytoplasm] (s_MYB334465_cyt_pa)
   modifier: MPK3,6[AT2G43790,AT3G45640] [cytoplasm] (s_MPK36_cyt_pa)
284. rx00565 (biochemical reaction): all-trans-Phytofluene => all-trans-zeta-Carotene
   modifier: PDS[AT4G14210]
   KEGG r04787, KEGG ath00906
   note:Carotenoid biosynthesis
285. rx00389: AHP[AT1G03430,AT1G80100,AT3G16360,AT3G21510,AT3G29350,AT5G39340] [cytoplasm] (s_AHP_cyt_p) => AHP[AT1G03430,AT1G80100,AT3G16360,AT3G21510,AT3G29350,AT5G39340] [cytoplasm] (s_AHP_cyt_pa)
   modifier: AHK2,3,4[AT1G27320,AT2G01830,AT5G35750] [endoplasmic reticulum] (s_AHK234_er_pa)
   KEGG k14490
   note:-
286. rx00124: (nothing) => WRKY53[AT4G23810]
   modifier: MAPKKK8[AT4G08500] [cytoplasm] (s_MAPKKK8_cyt_pa)
287. rx00392: ARR-A[AT1G10470,AT1G19050,AT1G59940,AT1G74890,AT2G40670,AT2G41310,AT3G48100,AT3G56380,AT3G57040,AT5G62920] [nucleus] (s_ARRA_nuc_p) => ARR-A[AT1G10470,AT1G19050,AT1G59940,AT1G74890,AT2G40670,AT2G41310,AT3G48100,AT3G56380,AT3G57040,AT5G62920] [nucleus] (s_ARRA_nuc_pa)
   modifier: AHP[AT1G03430,AT1G80100,AT3G16360,AT3G21510,AT3G29350,AT5G39340] [cytoplasm] (s_AHP_cyt_pa)
288. rx00126: (nothing) => SEN4[AT4G30270]
   modifier: WRKY57[AT1G69310]
289. rx00393: ARR-B[AT1G49190,AT1G67710,AT2G01760,AT2G25180,AT2G27070,AT3G16857,AT3G62670,AT4G16110,AT4G31920,AT5G07210,AT5G58080] [nucleus] (s_ARRB_nuc_p) => ARR-B[AT1G49190,AT1G67710,AT2G01760,AT2G25180,AT2G27070,AT3G16857,AT3G62670,AT4G16110,AT4G31920,AT5G07210,AT5G58080] [nucleus] (s_ARRB_nuc_pa)
   modifier: AHP[AT1G03430,AT1G80100,AT3G16360,AT3G21510,AT3G29350,AT5G39340] [nucleus]
   KEGG k14491
   note:-
290. rx00127: (nothing) => SAGs[AT5G14930,AT5G45890] [nucleus] (s_SAGs_nuc_pa)
   modifier: WRKY57[AT1G69310]
291. rx00010: EIN2[AT5G03280] [endoplasmic reticulum] (s_EIN2_er_pa) => EIN2[AT5G03280] [endoplasmic reticulum] (s_EIN2_er_p)
   modifier: CTR|ETR [endoplasmic reticulum] (s_CTRETR_er_ca)
292. rx00571: (nothing) => SOC1[AT2G45660]
   modifier: AREB/ABF[AT1G45249,AT1G49720,AT3G19290,AT4G34000] [cytoplasm] (s_AREBABF_cyt_pa)
   note:ABF3 and ABF4 can directly induce the transcription of SUPPRESSOR OF OVEREXPRESSION OF CO 1 (SOC1), another key flowering gene
293. rx00062: WD/bHLH/MYB [nucleus] (s_WDbHLHMYB_nuc_ca) => WD/bHLH/MYB [nucleus] (s_WDbHLHMYB_nuc_c)
   modifier: JAZ[AT1G17380,AT1G19180,AT1G30135,AT1G48500,AT1G70700,AT1G72450,AT1G74950,AT2G34600,AT3G17860,AT3G43440,AT5G13220,AT5G20900] [nucleus]
294. rx00388: AHK2,3,4[AT1G27320,AT2G01830,AT5G35750] [endoplasmic reticulum] (s_AHK234_er_pa) => AHK2,3,4[AT1G27320,AT2G01830,AT5G35750] [endoplasmic reticulum] (s_AHK234_er_p)
   modifier: AHP[AT1G03430,AT1G80100,AT3G16360,AT3G21510,AT3G29350,AT5G39340] [cytoplasm] (s_AHP_cyt_pa)
295. rx00390: ARR-B[AT1G49190,AT1G67710,AT2G01760,AT2G25180,AT2G27070,AT3G16857,AT3G62670,AT4G16110,AT4G31920,AT5G07210,AT5G58080] [nucleus] (s_ARRB_nuc_pa) => ARR-B[AT1G49190,AT1G67710,AT2G01760,AT2G25180,AT2G27070,AT3G16857,AT3G62670,AT4G16110,AT4G31920,AT5G07210,AT5G58080] [nucleus] (s_ARRB_nuc_p)
   modifier: ARR-A[AT1G10470,AT1G19050,AT1G59940,AT1G74890,AT2G40670,AT2G41310,AT3G48100,AT3G56380,AT3G57040,AT5G62920] [nucleus] (s_ARRA_nuc_pa)
   KEGG k14492
   note:-
296. rx00135: (nothing) => PDF1.2[AT2G26020,AT5G44420,AT5G44430]
   modifier: ERF6[AT4G17490] [nucleus] (s_ERF6_nuc_pa)
297. rx00148: (nothing) => EDS1[AT3G48090] [cytoplasm] (s_EDS1_cyt_pa)
   modifier: CAMTA3[AT2G22300,SOTUB04G020530.1.1] [nucleus]
298. rx00149: GST[AT1G02920,AT1G02930,AT1G17170,AT2G02930,AT2G47730,AT4G02520] [cytoplasm] (s_GST_cyt_p) => GST[AT1G02920,AT1G02930,AT1G17170,AT2G02930,AT2G47730,AT4G02520] [cytoplasm] (s_GST_cyt_pa)
   modifier: ROS [cytoplasm]
299. rx00153: (nothing) => MYB113[AT1G66370]
   modifier: ORA59[AT1G06160] [nucleus] (s_ORA59_nuc_pa)
300. rx00012: (nothing) => EBF[AT2G25490,AT5G25350]
   modifier: EIN5[AT1G54490]
301. rx00154: (nothing) => ERF096[AT5G43410]
   modifier: ORA59[AT1G06160] [nucleus] (s_ORA59_nuc_pa)
302. rx00013: (nothing) => EBF[AT2G25490,AT5G25350]
   modifier: EIN3(like)[AT2G27050,AT3G20770] [nucleus] (s_EIN3like_nuc_pa)
303. rx00037 (biochemical reaction): OPC4-CoA => JA-CoA
   modifier: KAT[AT1G04710,AT2G33150,AT5G48880]
304. rx00342 (biochemical reaction): DZ => DZ-ribotide
   modifier: APT[AT1G27450,AT1G80050,AT4G12440,AT4G22570,AT5G11160]
   note:In this study, we provide multiple lines of evidence to verify that the APRT (Adenine phosphoribosyltransferase) family proteins, particularly APT1, catalyze the conversion from CK bases to nucleotides, which functions in the opposite way to LONELY GUY (LOG) enzymes.
305. rx00038 (biochemical reaction): JA-CoA => JA [peroxisome]
   modifier: ACH[AT2G30720,AT5G48370]